Kinetic measurements of one enzymatic reaction
Homo sapiens: glutathione transferase (EC 2.5.1.18), GSTT1 (P30711). Source: Analysis of the kinetic mechanism of haloalkane conjugation by mammalian theta-class glutathione transferases (PMID 14615977).
  - forward direction; recombinant; Km(Reduced glutathione) 0.00014 M, concentration(Reduced glutathione) 0 to 0.002 M, concentration(Dibromomethane) 0.03 M
Rattus norvegicus: glutathione transferase (EC 2.5.1.18), Gstt1 (Q01579). Source: Analysis of the kinetic mechanism of haloalkane conjugation by mammalian theta-class glutathione transferases (PMID 14615977).
  - forward direction; recombinant; concentration(Dibromomethane) 0.03 M, Km(Reduced glutathione) 0.00014 M, concentration(Reduced glutathione) 0 to 0.002 M

Reaction: Reduced glutathione + Dibromomethane <-> Hydrobromic acid + S-Bromomethyl glutathione (SABIO-RK)